# Cytochrome o ubiquinol oxidase protein cyoD (cyoD, b0429, UniProt P0ABJ6); also called Ubiquinol oxidase chain D

Organism: Escherichia coli K-12 MG1655
Location: Cell inner membrane; Multi-pass membrane protein
General function: Involved in cytochrome o ubiquinol oxidase activity
Specific function: Cytochrome o terminal oxidase complex is the component of the aerobic respiratory chain of E.coli that predominates when cells are grown at high aeration

## Metabolites
Hydrogen ion; Oxygen; Ubiquinol-1; Ubiquinol-8; Ubiquinone-1; Ubiquinone-8; Water

## Gene Ontology
Component: cell part; integral to membrane; intrinsic to membrane; membrane part
Function: catalytic activity; cytochrome o ubiquinol oxidase activity; heme-copper terminal oxidase activity; oxidoreductase activity
Process: electron transport coupled proton transport; energy coupled proton transport, against electrochemical gradient; establishment of localization; hydrogen transport; proton transport; transport

## References
PMID 11017202, PMID 9278503, PMID 2165491, PMID 2162835, PMID 15919996, PMID 16738553